Benzo(a)pyrene
Solen grandis, Comparative Toxicogenomics Database, MeSH D001564

Benzo(a)pyrene results in increased expression of mRNA:
- GSTS1 (PMID 22433574)
